EC 4.2.1.151: chorismate dehydratase (BRENDA)
Reaction: chorismate = 3-[(1-carboxyvinyl)oxy]benzoate + H2O
Class: Lyases > Carbon-oxygen lyases > Hydro-lyases
Synonyms: Acel0261, MqnA, SCO4506, TTHA0803
BRENDA pathways: 1,4-dihydroxy-6-naphthoate biosynthesis
MetaCyc pathways: 1,4-dihydroxy-6-naphthoate biosynthesis I; 1,4-dihydroxy-6-naphthoate biosynthesis II

Protein in Thermus thermophilus: mqnA (Q5SK49) [Mahanta 2013]
Natural substrates and products in Thermus thermophilus: chorismate -> 3-[(1-carboxyvinyl)oxy]benzoate + H2O (the enzyme is part of the futalosine pathway for menaquinone biosynthesis) [Mahanta 2013]
Substrates and products in Thermus thermophilus: chorismate -> 3-[(1-carboxyvinyl)oxy]benzoate + H2O [Mahanta 2013]
KM in Thermus thermophilus: 0.162 mM for chorismate (pH and temperature not specified in the publication) [Mahanta 2013]
kcat in Thermus thermophilus: 1.27 s-1 for chorismate (pH and temperature not specified in the publication) [Mahanta 2013]
kcat/KM in Thermus thermophilus: 7.8 mM-1 s-1 for chorismate (pH and temperature not specified in the publication) [Mahanta 2013]
Function in Thermus thermophilus: physiological function (the enzyme is part of the futalosine pathway for menaquinone biosynthesis) [Mahanta 2013]
Subunits in Thermus thermophilus: x * 30500, SDS-PAGE [Mahanta 2013]
Molecular weight in Thermus thermophilus: 30500 Da (x * 30500, SDS-PAGE) [Mahanta 2013]
Cloning in Thermus thermophilus: overexpression in Escherichia coli BL21 (DE3) [Mahanta 2013]
Names used in Thermus thermophilus: MqnA [Mahanta 2013]; TTHA0803 (locus name) [Mahanta 2013]

Protein in Acidothermus cellulolyticus: mqnA (A0LRH5) [Dairi 2012]
Natural substrates and products in Acidothermus cellulolyticus: chorismate -> 3-[(1-carboxyvinyl)oxy]benzoate + H2O [Dairi 2012]
Names used in Acidothermus cellulolyticus: Acel0261 [Dairi 2012]; MqnA [Dairi 2012]

Protein in Streptomyces coelicolor: mqnA (Q9L0T8) [Dairi 2012]
Natural substrates and products in Streptomyces coelicolor: chorismate -> 3-[(1-carboxyvinyl)oxy]benzoate + H2O [Dairi 2012]
Names used in Streptomyces coelicolor: MqnA [Dairi 2012]; SCO4506 [Dairi 2012]

Protein in Thermus thermophilus HB8 / ATCC 27634 / DSM 579: mqnA (Q5SK49) [Mahanta 2013]
Natural substrates and products in Thermus thermophilus HB8 / ATCC 27634 / DSM 579: chorismate -> 3-[(1-carboxyvinyl)oxy]benzoate + H2O (the enzyme is part of the futalosine pathway for menaquinone biosynthesis) [Mahanta 2013]
Substrates and products in Thermus thermophilus HB8 / ATCC 27634 / DSM 579: chorismate -> 3-[(1-carboxyvinyl)oxy]benzoate + H2O [Mahanta 2013]

Protein in no activity in Helicobacter pylori: studied in [Dairi 2012]

References:
[Mahanta 2013] Mahanta, N.; Fedoseyenko, D.; Dairi, T.; Begley, T.P. Menaquinone biosynthesis: formation of aminofutalosine requires a unique radical SAM enzyme (2013), J. Am. Chem. Soc., 135, 15318-15321.
[Dairi 2012] Dairi, T. Menaquinone biosyntheses in microorganisms (2012), Methods Enzymol., 515, 107-122.